Fe-Mo cofactor biosynthesis: steps and enzymes across species

Class: Cofactor biosynthesis. Curated in 24 organisms.

Members:
- FeMo cofactor biosynthesis protein NifB (EC 4.-.-.-), 16 proteins
- Nitrogenase iron-molybdenum cofactor biosynthesis protein NifE, 15 proteins
- Nitrogenase iron-molybdenum cofactor biosynthesis protein NifN, 10 proteins
- FeMo cofactor biosynthesis protein FixZ (EC 4.-.-.-), 1 protein
